MTC5 (SGD:S000002535)
Organism: Saccharomyces cerevisiae S288C
Type: Gene Ontology causal activity model

Annotated activities:
- MTC5 acts in positive regulation of TORC1 signaling [genetic interaction: PMID 23716719]
- MTC5 has zinc ion binding [automatically integrated combinatorial: PMID 30358795]
Other statements:
- MTC5 (located in fungal-type vacuole membrane) [high throughput direct assay: PMID 14562095]
- MTC5 (part of Seh1-associated complex) [direct assay: PMID 21454883]